Mephenesin
Mus musculus, Comparative Toxicogenomics Database, MeSH D008615

Effects on cell and tissue processes:
- Mephenesin inhibits the reaction [decamethrin results in increased monoatomic ion transport], in Nervous System, Cell Line, Tumor (PMID 2167745)
